Compartmentalized ubiquitination network and functional integration in HCC
Unveiling the hidden regulators: how post-translational modifications influence the progression and treatment of hepatocellular carcinoma. Shuaiyong Qi, et al. Front Oncol. 2026 Feb 25;16(NA). PMC12975436, F3

Compartmentalized ubiquitination network and functional integration in HCC. In the cytoplasm, the E3 ubiquitin ligase FBXO7 mediates ubiquitination−dependent degradation of PRMT1 at lysine 37 (K37), thereby suppressing the PHGDH−dependent serine synthesis pathway and restricting tumor growth. Concurrently, SOCS2 promotes ubiquitination−mediated degradation of SLC7A11, inducing ferroptosis and enhancing radiosensitivity of HCC cells. In the nucleus, hypoxia−induced HIF−1α transcriptionally activates the E3 ligase DTL, enabling its involvement in hypoxic stress response. Under radiation stress, the ubiquitin−conjugating enzyme UBE2T facilitates ubiquitination of histone H2AX, promoting DNA damage repair and conferring radioresistance. These findings collectively illustrate that the ubiquitination network operates through precise compartmentalized regulation and plays key roles in HCC progression. Future research should further elucidate the crosstalk between ubiquitination and other post−translational modifications (e.g., phosphorylation, as exemplified by GPX4 regulation), as well as explore multi−omics−based biomarker discovery and novel targeting strategies—such as PROTAC−mediated protein degradation—for potential applications in precision therapy of liver cancer

Candidate Homo sapiens genes, from OCR of the figure and alias matching: PRMT1, H2AX, SOCS2, UBE2T, PHGDH, DTL, GPX4
